MUC4 mucin mediates gemcitabine resistance of human pancreatic cancer cells via the Concentrative Nucleoside Transporter family
The MUC4 mucin mediates gemcitabine resistance of human pancreatic cancer cells via the Concentrative Nucleoside Transporter family. Nicolas Skrypek, et al. Oncogene. ;32(13):1714-1723. PMC3936121, F7

Left panel: MUC4-dependent mechanisms involving either decrease of hCNT1 nucleoside transporter expression via the NF-κB pathway or modification of the Bax/BclXL ratio (up-regulation of BclXL and down-regulation of Bax expression). Right panel: MUC4-independent mechanisms. MRP4 channel increases cell sensitivity to gemcitabine by an unknown mechanism while MRP3 is not involved. MRP5 is known to decrease cell sensitivity to gemcitabine as well as modification of deoxycytidine kinase (dCK) and ribonucleotide reductase (RRM1/2) (, , ).

Possible Homo sapiens genes, matched automatically to the figure's text: MUC4, DCK, RRM1
